Organism: Neisseria meningitidis serogroup A / serotype 4A (strain DSM 15465 / Z2491)

Member: tRNA-cytidine(32) 2-sulfurtransferase, gene ttcA (NMA1465), UniProt A1IS67, EC 2.8.1.-
  cytidine(32) in tRNA + S-sulfanyl-L-cysteinyl-[cysteine desulfurase] + AH2 + ATP => 2-thiocytidine(32) in tRNA + L-cysteinyl-[cysteine desulfurase] + A + AMP + diphosphate + H(+) [RHEA:57048]
  Cofactors: Mg(2+), [4Fe-4S] cluster
  Location: Cytoplasm
  Function: Catalyzes the ATP-dependent 2-thiolation of cytidine in position 32 of tRNA, to form 2-thiocytidine (s(2)C32). The sulfur atoms are provided by the cysteine/cysteine desulfurase (IscS) system.
  Evidence for the pathway: by sequence model

Pathway: tRNA modification in Neisseria meningitidis serogroup A / serotype 4A (strain DSM 15465 / Z2491).
